1-gamma-Linolenoyl-L-Phosphatidate (cpd36489) in ModelSEED biochemistry

formula C22H34O8PR, charge -2; SMILES *C(=O)O[C@H](COC(=O)CCCC/C=C\C/C=C\C/C=C\CCCCC)COP(=O)([O-])[O-]

Synonyms: a 1-gamma-linolenoyl 2-acyl-sn-glycerol 3-phosphate

MetaCyc 1-gamma-Linolenoyl-L-Phosphatidate

Formed in:
- O2 + 2 H+ + 2 Reduced-ferredoxins + 1-Linoleoyl-L-Phosphatidate <=> 2 H2O + 2 Oxidized-ferredoxins + 1-gamma-Linolenoyl-L-Phosphatidate (rxn45620)
Consumed in:
- O2 + 2 H+ + 2 Reduced-ferredoxins + 1-gamma-Linolenoyl-L-Phosphatidate <=> 2 H2O + 2 Oxidized-ferredoxins + 1-stearidonoyl-L-Phosphatidate (rxn46334)